RHEA:66128: 2-oxobutanoate + L-phenylalanine = (2S)-2-aminobutanoate + 3-phenylpyruvate

Left side:
- 2-oxobutanoate: CHEBI:16763; formula C4H5O3, charge -1; SMILES CCC(=O)C(=O)[O-]
- L-phenylalanine [L-phenylalanine zwitterion]: CHEBI:58095; formula C9H11NO2, charge 0; SMILES [NH3+][C@@H](Cc1ccccc1)C(=O)[O-]
Right side:
- (2S)-2-aminobutanoate [L-α-aminobutyrate zwitterion]: CHEBI:74359; formula C4H9NO2, charge 0; SMILES CC[C@H]([NH3+])C(=O)[O-]
- 3-phenylpyruvate [keto-phenylpyruvate]: CHEBI:18005; formula C9H7O3, charge -1; SMILES O=C([O-])C(=O)Cc1ccccc1
Reaction SMILES (left to right): CCC(=O)C(=O)[O-].[NH3+][C@@H](CC1=CC=CC=C1)C(=O)[O-]>>CC[C@H]([NH3+])C(=O)[O-].O=C([O-])C(=O)CC1=CC=CC=C1
Status: approved, chemically balanced.

Enzymes curated in Swiss-Prot (1 proteins, 1 organisms):
- Aedes aegypti (Yellowfever mosquito) (Culex aegypti): KAT, Kynurenine aminotransferase (Q17CS8; experimental; PMID:15556614)

Literature: PMID:15556614
